# yndA

Organism: Bacillus subtilis 168
Source: DBTBS 4.1

Genes
Genes Synonyms Direction Genome position Function COG ID
yndA
+ 1905809..1906207

 

Operon evidence: Genome analysis; upstream and downstream genes are on the opposite strand
Reference:

Promoters

Binding factor Regulation Location Absolute position Binding seq.(cis-element) Experimental evidence
SigE Promoter ND ND ND Feucht A, et al. (2003): AR DB RG

Terminator

Terminator sequence Absolute position Position from stop codon Free energy [kcal/mol] Downstream of
GGAAAAAAACAAAAAAGAGAGATACCTCTCTCTTTTTTATTCTTCGA
                >>>>>>    <<<<<<
1906252..1906267
45..60
-8.5
yndA
